Delivery of cancer therapeutics to extracellular and intracellular targets: Determinants, barriers, challenges and opportunities
Delivery of cancer therapeutics to extracellular and intracellular targets: Determinants, barriers, challenges and opportunities. Jessie L.-S. Au, et al. Adv Drug Deliv Rev. ;97:280-301. PMC4829347, F2

Mechanisms of internalization include (a) non-endocytic pathways: diffusion/active transport of small molecule therapeutics across the cell membranes and fusion of nanoparticles with the cell membrane, and (b) endocytic pathways: clathrin-mediated endocytosis, caveolae-mediated endocytosis, clathrin- and caveolae-independent endocytosis and macropinocytosis. In an endocytic pathway, the cargo is presented to the early endosomes and get sorted into recycling endosomes that are either directly recycled back to the cell membrane or indirectly through the endosome recycling center, or late endosomes that fuse with lysosomes. One aspect of the sorting results in budding of early endosomes to form intraluminal vesicles, a component of multivesicular bodies that either mature into late endosomes or are fused with the cell membrane followed by releasing the intraluminal vesicles and their contents as exosomes. Drawing of subcellular organelles is not to scale. See text for references.

Automatic matches of the figure's words to Homo sapiens gene names (unchecked): CLTB, CLTA, CLTC
